Regulon: FabR regulon
Organism: Shewanella halifaxensis HAW-EB4
Source: RegPrecise 3
Regulator type: Transcription factor
Regulation mode: repressor
Size: 14 genes in 9 operons
Method: comparative genomics reconstruction; positions are relative to the first gene's start codon
Biological process: Fatty acid biosynthesis
Effector: Unsaturated acyl-ACP; Unsaturated acyl-CoA
Regulator family: TetR
Regulator locus tag: Shal_4155
Regulog: FabR - Shewanellaceae

Regulated operons:
Operon hylII
  Site: AGCGTACACGTGTGCGCT at -87 (score 6.1)
  hylII (Shal_1898): COG1272: Predicted membrane protein hemolysin III homolog
Operon lcfE
  Site: GCGGAACACTTGTAAGCT at -34 (score 4.6)
  lcfE (Shal_0063): Long-chain-fatty-acid--CoA ligase (EC 6.2.1.3)
Operon fadL
  Site: AGCGTACATTTGTACGCT at -241 (score 6.2)
  fadL (Shal_2681): Long-chain fatty acid transport protein
Operon plsC-rraB
  Site: AGGCTACACGTGTAAACT at -104 (score 4.8)
  plsC (Shal_3798): 1-acyl-sn-glycerol-3-phosphate acyltransferase (EC 2.3.1.51)
  rraB (Shal_3797): Ribonuclease E inhibitor RraB
Operon pfaR-pfaA-pfaB-pfaC-pfaD
  Site: AGCTTACAAGTGTTCACC at -205 (score 5.2)
  pfaR (Shal_3007): transcriptional regulator for synthesis of eicosapentaenoic acid, PfaR
  pfaA (Shal_3008): omega-3 polyunsaturated fatty acid synthase subunit, PfaA
  pfaB (Shal_3009): omega-3 polyunsaturated fatty acid synthase subunit, PfaB
  pfaC (Shal_3010): omega-3 polyunsaturated fatty acid synthase subunit, PfaC
  pfaD (Shal_3011): Enoyl-[acyl-carrier-protein] reductase [FMN] (EC 1.3.1.9), inferred for PFA pathway
Operon fadE3
  Site: AGCGTACAGCCGTAAGCT at -166 (score 5.8)
  fadE3 (Shal_1266): Acyl-CoA dehydrogenase, short-chain specific (EC 1.3.99.2)
Operon fabR
  Site: AGCGTACATCTGTACGCT at -55 (score 6.3)
  fabR (Shal_4155): Unsaturated fatty acid biosythesis repressor FabR, TetR family
Operon fabA
  Site: AGCGTACACGTGTTCGCT at -55 (score 6.4)
  fabA (Shal_2348): 3-hydroxydecanoyl-[acyl-carrier-protein] dehydratase (EC 4.2.1.60)
Operon OLE1
  Site: AGCGTACAGATGTACGCT at -40 (score 6.3)
  OLE1 (Shal_4156): Fatty acid desaturase (EC 1.14.19.1)
